An enzyme class
Reactions measured:
- L-Tryptophan + 2-Oxoglutarate <-> L-Glutamate + Indolepyruvate
- L-Phenylalanine + 2-Oxoglutarate <-> L-Glutamate + Phenylpyruvate
- L-Tyrosine + 2-Oxoglutarate <-> L-Glutamate + 3-(4-Hydroxyphenyl)pyruvate
- L-Histidinol phosphate + 2-Oxoglutarate <-> L-Glutamate + 3-(Imidazol-4-yl)-2-oxopropyl phosphate

EC 2.6.1.9, histidinol-phosphate transaminase (SABIO-RK enzyme)
Other names: L-histidinol-phosphate:2-oxoglutarate aminotransferase; imidazolylacetolphosphate transaminase; glutamic-imidazoleacetol phosphate transaminase; histidinol phosphate aminotransferase; imidazoleacetol phosphate transaminase; L-histidinol phosphate aminotransferase; histidine:imidazoleacetol phosphate transaminase; IAP transaminase; imidazolylacetolphosphate aminotransferase
Class: Transferases > Transferring nitrogenous groups > Transaminases (aminotransferases)